Palladium
Bos taurus, Comparative Toxicogenomics Database, MeSH D010165

Palladium binds to protein:
- PAEP (PMID 17097727)
